Text mining of the figure suggests these Homo sapiens genes: MTOR, SMAD2, MMP9, MMP2, TGFA, SP1, SHH, HSPA8, BAX, UACA, AK4, APOA1, LDHA, SLC7A11

Caption: Underlying mechanisms of several potential PC therapeutics via proteomic approaches. On the one hand, for compounds with established antitumor activity but undefined mechanisms in PC, deep-coverage proteomics enables systematic screening of differential protein signatures. This approach facilitates the precise identification of molecular targets and associated mechanistic pathways. On the other hand, for candidate compounds with therapeutic potential in PC with unknown targets, proteomic profiling provides a powerful platform to delineate pharmacodynamic biomarkers and elucidate the underlying mode of action. Some potential drugs and their related mechanisms of action are currently being explored in the context of PDAC and are shown in the figure. “↑” indicates activation, stimulation or promotion, whereas “⊥” indicates inhibition, suppression or decrease. The figure was created with BioGDP.com (https://BioGDP.com)
Paper: Proteomics in pancreatic cancer. Fei Cai, et al. Biomark Res. 2025;13(NA). PMC12232871, F5
Pathway figure: Underlying mechanisms of several potential PC therapeutics via proteomic approaches
